# ITGB8
Organism: Homo sapiens
Identifier: P26012
Protein name: Integrin beta-8

Regulation collected from pathway and interaction resources:
- TGFB1 (Transforming growth factor beta-1 proprotein) acts on ITGB8 [CellTalkDB, Cellinker, ELM, EMBRACE, Fantom5, HINT, HPRD, Ramilowski2015, SPIKE, connectomeDB2020, iTALK; PMID 11970960, 12415008, 22278742, 25383667, 25617764, 27033701, 28117447, 31792290, 31955848, 33961781, 36008481, 16189514]
- FN1 (Fibronectin) activates ITGB8 [CellTalkDB, ELM, EMBRACE, Fantom5, HPMR, Ramilowski2015, Wang, connectomeDB2020, iTALK; PMID 7542940, 17158881, 24658351, 27033701, 9117344]
- SPP1 (Osteopontin) activates ITGB8 [ELM, Wang; PMID 27033701, 7537271, 7592829]
- COL4A1 (Collagen alpha-1(IV) chain) activates ITGB8 [CellTalkDB, EMBRACE, Fantom5, HPMR, Ramilowski2015, Wang, connectomeDB2020, iTALK; PMID 7542940]
- CSK (Tyrosine-protein kinase CSK) activates ITGB8 [Adhesome; PMID 10592173]
- DOK1 (Docking protein 1) inhibits ITGB8 [SIGNOR; PMID 19118207]
- DUSP18 (Dual specificity protein phosphatase 18) activates ITGB8 [HPMR, Wang; PMID 7542940]
- ITGB1BP1 (Integrin beta-1-binding protein 1) inhibits ITGB8 [SIGNOR; PMID 19118207]
- LAMA1 (Laminin subunit alpha-1) activates ITGB8 [CellTalkDB, EMBRACE, Fantom5, HPMR, Ramilowski2015, Wang, connectomeDB2020, iTALK; PMID 7542940]
- LAMB1 (Laminin subunit beta-1) activates ITGB8 [HPMR, Wang; PMID 7542940]
- PRKCA (Protein kinase C alpha type) activates ITGB8 [Adhesome, Wang; PMID 10592173]
- PTK2 (Focal adhesion kinase 1) activates ITGB8 [Adhesome; PMID 10592173]
- SRC (Proto-oncogene tyrosine-protein kinase Src) activates ITGB8 [Adhesome, Wang; PMID 10592173]
- TLN1 (Talin-1) activates ITGB8 [SIGNOR, Wang; PMID 19118207]
- VTN (Vitronectin) activates ITGB8 [CellTalkDB, EMBRACE, Fantom5, HPRD, Ramilowski2015, STRING, Wang, connectomeDB2020, iTALK; PMID 11156415]
- Signalling regulators without a cited paper, each activates ITGB8: AKT1, CHAD, COL11A1, COL11A2, COL1A1, COL1A2, COL2A1, COL3A1, COL4A2, COL4A4, COL4A6, COL5A1, COL5A2, COL5A3, COL6A1, COL6A2, COL6A3, COL6A6, COMP, FYN, IBSP, LAMA2, LAMA3, LAMA4, LAMA5, LAMB2, LAMB3, LAMB4, LAMC1, LAMC2, LAMC3, PDPK1, PRKACA, PRKCD, PRKCE, PRKCQ, PRKD1, RELN, THBS1, THBS2, THBS3, THBS4, TNC, TNN, TNR, TNXB, VWF [Wang]
- Signalling regulators without a cited paper, each inhibits ITGB8: CAPN1, CAPN2 [Wang]
- AR (Androgen receptor) regulates transcription of ITGB8 [HTRIdb; PMID 20610535]
- ATF2 (Cyclic AMP-dependent transcription factor ATF-2) induces transcription of ITGB8 [TRRUST, DoRothEA confidence D; PMID 21878622]
- JUN (Transcription factor Jun) induces transcription of ITGB8 [TRRUST, DoRothEA confidence D; PMID 21878622]
- hsa-miR-145 targets the mRNA of ITGB8 [miRTarBase; PMID 21701675]
- hsa-miR-148a targets the mRNA of ITGB8 [miRTarBase; PMID 21703006]
- hsa-miR-17-5p targets the mRNA of ITGB8 [miRTarBase; PMID 23602254]
- hsa-miR-20;hsa-miR-20a targets the mRNA of ITGB8 [miRTarBase; PMID 23602254]
- hsa-miR-93 targets the mRNA of ITGB8 [miRTarBase; PMID 20956944]
- Binding partners, no direction known: CAV1 [Adhesome, Wang; PMID 10592173]; ITGAV [Adhesome, HINT, HPRD, Wang; PMID 1918072, 30061598, 31792290, 31955848, 36008481, 37704610]; RACK1 [Adhesome, Wang; PMID 10965141]

Intercellular roles and location: adhesion, cell surface, extracellular, intracellular, matrix adhesion, plasma membrane, plasma membrane transmembrane, receptor, transmembrane, transmembrane predicted
SignaLink pathways: TGF